Pathway figure: A High-Throughput Screening Campaign to Identify Inhibitors of DXP Reductoisomerase (IspC) and MEP Cytidylyltransferase (IspD)
Paper: A High-Throughput Screening Campaign to Identify Inhibitors of DXP Reductoisomerase (IspC) and MEP Cytidylyltransferase (IspD). Amanda Haymond, et al. Anal Biochem. ;542:63-75. PMC5817008, F1

Caption: A) The MEP pathway is used by higher plants, the plastids of algae, apicomplexan protozoa, and many eubacteria, including numerous human pathogens. Pyruvate (1) is condensed with glyceraldehyde 3-phosphate (2) to yield 1-deoxy-D-xylulose 5-phosphate (DXP; (3)) [], a branch point intermediate with a role in E. coli vitamin B1 and B6 biosynthesis ([], [], [], []) as well as isoprene biosynthesis. In the first committed step of the E. coli MEP pathway, 1-Deoxy-D-xylulose 5-phosphate reductoisomerase (also called MEP synthase, Dxr or IspC) catalyzes the reduction and rearrangement of 3 to yield MEP (4) []. CDP-ME synthase then converts MEP into 4-(cytidine 5′-diphospho)-2-C-methyl-D-erythritol (CDP-ME; (5)). CDP-ME kinase phosphorylates CDP-ME, which is subsequently cyclized (coupled with the loss of CMP) by cMEPP synthase to yield 2-C-methyl-D-erythritol 2,4-cyclodiphosphate (7) ([], [], [], [], []). A reductive ring opening of 7 produces 1-hydroxy-2-methyl-2-butenyl diphosphate (HMBPP; (8))([], [], [], [], []) which is then reduced to both IPP and DMAPP in a ~5:1 ratio ([], [], [], [], [], [], []). B) The MVA pathway is utilized by humans and other eukaryotes, archaebacteria, and certain eubacteria to produce IPP and DMAPP, the building blocks of isoprenoids. The pathway is initiated by the enzymatic condensation of 3 molecules of acetyl-CoA (12) to form 3-hydroxy-3-methylglutaryl CoA (HMG-CoA) (14), which is then reduced to MVA (15) by HMG-CoA reductase ([], []). Subsequent phosphorylation and decarboxylation yield IPP (10) ([], [], []) which is converted to DMAPP (11) by an isomerase [].
